Organism: Bos taurus
Type: enzyme
EC: 3.1.26.n2
General function: Involved in endoribonuclease activity, cleaving siRNA-p
Specific function: Required for RNA-mediated gene silencing (RNAi) by the RNA-induced silencing complex (RISC). The 'minimal RISC' appears to include AGO2 bound to a short guide RNA such as a microRNA (miRNA) or short interfering RNA (siRNA). These guide RNAs direct RISC to complementary mRNAs that are targets for RISC-mediated gene silencing. The precise mechanism of gene silencing depends on the degree of complementarity between the miRNA or siRNA and its target. Binding of RISC to a perfectly complementary mRNA generally results in silencing due to endonucleolytic cleavage of the mRNA specifically by AGO2. Binding of RISC to a partially complementary mRNA results in silencing through inhibition of translation, and this is independent of endonuclease activity. May inhibit translation initiation by binding to the 7-methylguanosine cap, thereby preventing the recruitment of the translation initiation factor eIF4-E. May also inhibit translation initiation via interaction with EIF6, which itself binds to the 60S ribosomal subunit and prevents its association with the 40S ribosomal subunit. The inhibition of translational initiation leads to the accumulation of the affected mRNA in cytoplasmic processing bodies (P-bodies), where mRNA degradation may subsequently occur. In some cases RISC-mediated translational repression is also observed for miRNAs that perfectly match the 3' untranslated region (3'-UTR). Can also up-regulate the translation of specific mRNAs under certain growth conditions. Binds to the AU element of the 3'-UTR of the TNF (TNF-alpha) mRNA and up-regulates translation under conditions of serum starvation. Also required for transcriptional gene silencing (TGS), in which short RNAs known as antigene RNAs or agRNAs direct the transcriptional repression of complementary promoter regions.

## Associated metabolites
7-Methylguanosine; 1-Methylguanosine; 2-Methylguanosine

Protein: Protein argonaute-2 (gene EIF2C2, UniProt Q6QME8, BMDBP00942)